AHCY: innate immunity interactions
Curated in InnateDB. Organism: Homo sapiens.

AHCY interacts with ANKRD40 (physical association). two hybrid, PMID 25416956
AHCY interacts with APPBP2 (physical association). two hybrid, PMID 25416956
AHCY interacts with C1orf50 (physical association). two hybrid, PMID 25416956
AHCY interacts with CDK2 (physical association). coimmunoprecipitation, embryonic stem cell line, PMID 21319273; affinity chromatography technology, PMID 21319273